EC 2.3.1.299: sphingoid base N-stearoyltransferase

Reaction catalysed:
- a sphingoid base + octadecanoyl-CoA = an N-octadecanoyl-sphingoid base + CoA + H(+)
Other names: mammalian ceramide synthase 1
Comments:
- Mammals have six ceramide synthases that exhibit relatively strict specificity regarding the chain-length of their acyl-CoA substrates.
- Ceramide synthase 1 (CERS1) is structurally and functionally distinctive from all other CERS enzymes, and is specific for stearoyl-CoA as the acyl donor.
- It can use multiple sphingoid bases including sphinganine, sphingosine, and phytosphingosine.
Class: Transferases (EC 2.-.-.-) > Acyltransferases (EC 2.3.-.-) > Transferring groups other than amino-acyl groups (EC 2.3.1.-)
Rhea reactions: a sphingoid base + octadecanoyl-CoA = an N-octadecanoyl-sphingoid base + CoA + H(+) (RHEA:61476)
Pathways recorded on its proteins:
- Lipid metabolism; sphingolipid metabolism (2)

Swiss-Prot proteins (2 in 2 organisms):
- Homo sapiens (Human): CERS1 (P27544)
- Mus musculus (Mouse): Cers1 (P27545)
